Pathway figure: Fusion steps and RNA synthesis process of CoVs
Paper: Coronavirus in Continuous Flux: From SARS‐CoV to SARS‐CoV‐2. Yetian Dong, et al. Adv Sci (Weinh). 2020 Oct;7(20):2001474. PMC7361144, F2

Caption: The fusion steps and RNA synthesis process of CoVs. CoVs can fuse either directly to the a) plasma membrane or b) after endocytosis. The membrane fusion process is complex: c) the S1 subunit that has experienced conformation rearrangements bounds to a host cell receptor and later sheds; d) S2 triggers two bilayers into one; e) subsequently, HR1 and HR2 domains in S2 subunit form a 6‐HB fusion core, causing membranes fusion. After entry, f) genomic RNA (gRNA) is released from the viral coat and g) serves as the template for translation of polyproteins which h) encode nsps to form the i) RTC in DMVs where CoVs RNA synthesis is performed. Some CoVs N protein transited to the nucleus could recruit the helicase DDX1 which functioned in the RTC to facilitate synthesis of sgmRNA. j) CoVs utilize a whole‐length complementary negative‐strand RNA to k) replicate. However, CoVs produce sgmRNAs in a discontinuous manner. l) Genomic RNA serves as template to form negative‐strand subgenomic RNAs (sgRNA), m) which are subsequently utilized for the synthesis of multiple copies of sgmRNAs that will later n) encode viral structural proteins and accessory proteins. Eventually, viral gRNA and significant proteins assemble into viral particles in o) the ER–Golgi intermediate complex (ERGIC) which are then p) secreted to the outside of cells via the secretory pathway. Upper‐right: S1 colored pink, HR1 colored orange, HR2 colored yellow, and 6‐HB colored red.
